Ethylmercury Compounds
Rattus norvegicus, Comparative Toxicogenomics Database, MeSH D005035

Effects on cell and tissue processes:
- Ethylmercury Compounds analog results in increased cell death, in Brain, Cell Line, Tumor (PMID 23727015)
- Ethylmercury Compounds results in increased cell death, in Brain, Cell Line, Tumor (PMID 23727015)
- Methionine inhibits the reaction [Ethylmercury Compounds analog results in increased cell death], in Brain, Cell Line, Tumor (PMID 23727015)
- Ethylmercury Compounds analog results in decreased cell population proliferation, in Brain, Cell Line, Tumor (PMID 23727015)
- Ethylmercury Compounds results in decreased cell population proliferation, in Brain, Cell Line, Tumor (PMID 23727015)
